MNXR199689: reaction in the MetaNetX namespace

Reaction: 3-(6-sulfo-alpha-D-quinovosyl)glycerol (MNXM165453) [side 1] + H(+) (MNXM1) [side 1] + ADP (MNXM40333) [side 1] + phosphate (MNXM9) [side 1] = 3-(6-sulfo-alpha-D-quinovosyl)glycerol (MNXM165453) [side 2] + ATP (MNXM3) [side 1] + H2O (WATER) [side 1]
Mass and charge balanced. Transport between compartments.
Compounds:
- 3-(6-sulfo-alpha-D-quinovosyl)glycerol (MNXM165453; chebi:190012), C9H17O10S, charge -1, SMILES O=S(=O)([O-])C[C@H]1O[C@H](OC[C@H](O)CO)[C@H](O)[C@@H](O)[C@@H]1O
- H(+) (MNXM1; mnx:PROTON), H, charge 1, SMILES [H+]
- ADP (MNXM40333; chebi:456216), C10H12N5O10P2, charge -3, SMILES NC1=NC=NC2=C1N=CN2[C@@H]1O[C@H](COP(=O)([O-])OP(=O)([O-])[O-])[C@@H](O)[C@H]1O
- phosphate (MNXM9; chebi:43474), HO4P, charge -2, SMILES [H]OP(=O)([O-])[O-]
- ATP (MNXM3; chebi:30616), C10H12N5O13P3, charge -4, SMILES NC1=NC=NC2=C1N=CN2[C@@H]1O[C@H](COP(=O)([O-])OP(=O)([O-])OP(=O)([O-])[O-])[C@@H](O)[C@H]1O
- H2O (WATER; mnx:WATER), H2O, charge 0, SMILES [H]O[H]
EC numbers: 7.5.2.M1

The same reaction in each source database:
- MetaCyc RXN-22978: ATP [inside] + 3-(6-sulfo-alpha-D-quinovosyl)-sn-glycerol [outside] + H2O [inside] => ADP [inside] + 3-(6-sulfo-alpha-D-quinovosyl)-sn-glycerol [inside] + phosphate [inside] + H+ [inside]
